Relations of Homo sapiens DNAJB11 in PathBank, through Pathway Commons
Pathway Commons derived these pairs by rule from the database's reactions. Any PMIDs belong to those reactions, and may not test the pair.

DNAJB11 catalyses a step that follows the step catalysed by CHDH; CYP2D6.
DNAJB11 catalyses a step that precedes the step catalysed by CHDH.